Pathway figure: Oncogenic factors regulate cancer cell metabolism
Paper: Targeting cancer metabolism in the era of precision oncology. Zachary E. Stine, et al. Nat Rev Drug Discov. 2022;21(2):141-162. PMC8641543, F1
Candidate Homo sapiens genes, from OCR of the figure and alias matching: PDK1, MTOR, MYC, MAX
Candidate Mus musculus genes, from OCR of the figure and alias matching: ras, Pdk1, Mtor, Arnt, Myc, Max

Caption: The deregulated tyrosine kinase receptors activate RAS or PI3K, MYC and/or mTOR. mTORC1 increases protein synthesis from MYC-induced mRNAs to enhance influx of amino acids (AAs, including glutamine), glucose and fatty acids to drive fatty acid, nucleotide and protein synthesis. Hypoxia-inducible factors HIF1α and HIF2α are induced by mTORC1 or hypoxia, resulting in activation of the glycolytic pathway with the conversion of glucose to lactate, which is exported extracellularly. MYC transactivates genes involved in glycolysis and shunting of 3-phosphoglycerate to produce serine, which is converted to glycine and contributes to one-carbon (1C) metabolism. MYC also induces glutamine metabolism, enhancing glutamine and glucose uptake and their catabolism in the tricarboxylic acid (TCA) cycle, providing scaffolds for fatty acids and nucleotide synthesis. Oxygen is shown to assist the mitochondrial electron transport chain (ETC, with complexes I–V shown) or inhibit HIF1α and HIF2α by mediating its proteasomal degradation. aKG, α-ketoglutarate; ARNT, aryl hydrocarbon receptor nuclear translocator; MAX, MYC-associated factor X; OAA, oxaloacetate; Suc-CoA, succinyl-Coenzyme A.
